Organism: Priestia megaterium (strain DSM 319 / IMG 1521) (Bacillus megaterium)

Sub-pathway: D-glyceraldehyde 3-phosphate from glycerone phosphate
Step 1 of 1: Triosephosphate isomerase, gene tpiA (BMD_5036), UniProt P35144, EC 5.3.1.1
  D-glyceraldehyde 3-phosphate = dihydroxyacetone phosphate [RHEA:18585]
  Location: Cytoplasm
  Evidence for the pathway: by sequence model

Sub-pathway: pyruvate from D-glyceraldehyde 3-phosphate
Step 1 of 5: Glyceraldehyde-3-phosphate dehydrogenase, gene gap (BMD_5038), UniProt P23722, EC 1.2.1.12
  D-glyceraldehyde 3-phosphate + phosphate + NAD(+) = (2R)-3-phospho-glyceroyl phosphate + NADH + H(+) [RHEA:10300]
  Location: Cytoplasm
  Evidence for the pathway: curator inference
Step 2 of 5: Phosphoglycerate kinase, gene pgk (BMD_5037), UniProt P24269, EC 2.7.2.3
  (2R)-3-phosphoglycerate + ATP = (2R)-3-phospho-glyceroyl phosphate + ADP [RHEA:14801]
  Location: Cytoplasm
Step 3 of 5: 2,3-bisphosphoglycerate-independent phosphoglycerate mutase, gene gpmI (BMD_5035), UniProt D5DNA8, EC 5.4.2.12
  (2R)-2-phosphoglycerate = (2R)-3-phosphoglycerate [RHEA:15901]
  Cofactors: Mn(2+)
  Evidence for the pathway: by sequence model

Pathway: glycolysis (carbohydrate degradation) in Priestia megaterium (strain DSM 319 / IMG 1521) (Bacillus megaterium).
